Relations of Homo sapiens TACSTD2 in PhosphoSitePlus, through Pathway Commons

TACSTD2 has its phosphorylation controlled by PRKCA [PMID 7635574, 17081983, 22617229, 23312004, 23911959, 24670416 and 7 more]; PRKCD [PMID 17081983, 22617229, 23312004, 23911959, 24670416, 24719451 and 5 more].